MNXR172573: reaction in the MetaNetX namespace

Reaction: NADH + cyclohexane-1,4-dione = compound 0053154 + NAD(+)
Not balanced or not checked.
Compounds:
- NADH (MNXM10; chebi:57945), C21H27N7O14P2, charge -2, SMILES NC(=O)C1=CN([C@@H]2O[C@H](COP(=O)([O-])OP(=O)([O-])OC[C@H]3O[C@@H](N4C=NC5=C4N=CN=C5N)[C@H](O)[C@@H]3O)[C@@H](O)[C@H]2O)C=CC1
- cyclohexane-1,4-dione (MNXM8475; chebi:28286), C6H8O2, charge 0, SMILES O=C1CCC(=O)CC1
- compound 0053154 (MNXM819728; envipathM:650babc9-9d68-4b73-9332-11972ca26f7b/compound/ca356c5c-4123-499f-8e18-1ee76f8dece2), C6H12O2, charge 0, SMILES OC1CCC(O)CC1
- NAD(+) (MNXM8; chebi:57540), C21H26N7O14P2, charge -1, SMILES NC(=O)C1=CC=C[N+]([C@@H]2O[C@H](COP(=O)([O-])OP(=O)([O-])OC[C@H]3O[C@@H](N4C=NC5=C4N=CN=C5N)[C@H](O)[C@@H]3O)[C@@H](O)[C@H]2O)=C1
EC numbers: 1.1.1

The same reaction in each source database:
- SABIO-RK 14742: NADH + H+ + 1,4-Cyclohexanedione = NAD+ + 1,4-Cyclohexanediol
